Reaction: beta-amyrin (MNXM1077) + [Reduced NADPH---hemoprotein reductase] (MNXM728239) + O2 (MNXM735438) = 24-hydroxy-beta-amyrin (MNXM1371719) + [Oxidized NADPH---hemoprotein reductase] (MNXM729103) + H2O (WATER)
Not balanced or not checked.
Compounds:
- beta-amyrin (MNXM1077; chebi:10352), C30H50O, charge 0, SMILES CC1(C)CC[C@]2(C)CC[C@]3(C)C(=CC[C@@H]4[C@@]5(C)CC[C@H](O)C(C)(C)[C@@H]5CC[C@]43C)[C@@H]2C1
- [Reduced NADPH---hemoprotein reductase] (MNXM728239; keggC:C03024)
- O2 (MNXM735438; chebi:15379), O2, charge 0, SMILES O=O
- 24-hydroxy-beta-amyrin (MNXM1371719; chebi:62459), C30H50O2, charge 0, SMILES CC1(C)CC[C@]2(C)CC[C@]3(C)C(=CC[C@@H]4[C@@]5(C)CC[C@H](O)[C@](C)(CO)[C@@H]5CC[C@]43C)[C@@H]2C1
- [Oxidized NADPH---hemoprotein reductase] (MNXM729103; keggC:C03161)
- H2O (WATER; mnx:WATER), H2O, charge 0, SMILES [H]O[H]

The same reaction in each source database:
- KEGG: beta-Amyrin + [Reduced NADPH---hemoprotein reductase] + Oxygen <=> 24-Hydroxy-beta-amyrin + [Oxidized NADPH---hemoprotein reductase] + H2O

Names: beta-amyrin,[reduced NADPH---hemoprotein reductase]:oxygen oxidoreductase (24-hydroxylating); beta-amyrin 24-hydroxylase
EC numbers: 1.14.14.134 (beta-amyrin 24-hydroxylase)
Source identifiers: KEGG R09604
MetaNetX MNXR113019
